Working model for the biochemical cascade leading to the AR
Epac Activates the Small G Proteins Rap1 and Rab3A to Achieve Exocytosis. María T. Branham, et al. J Biol Chem. 2009 Sep 11;284(37):24825-24839. PMC2757186, FIGURE 9

Working model for the biochemical cascade leading to the AR. Calcium enters the cell from the extracellular milieu when channels open in the plasma membrane (PM) in response to progesterone or other physiological inducers, when a calcium ionophore transports it to the cytosol, or through the SLO-generated pores. Cyclic AMP synthesized by sAC (or exogenously added 8-pCPT-2′-O-Me-cAMP) activates Epac, which directly activates Rap1. In turn, active Rap1 stimulates the synthesis of IP3 through the stimulation of a PLC activity. This IP3 (or exogenously added adenophostin) elicits the efflux of calcium from an IP3-sensitive store (likely the acrosome). 2-APB blocks calcium efflux through IP3-sensitive channels (data not shown). Epac-cAMP also indirectly activates Rab3A, triggering the tethering of the acrosome to the plasma membrane through the assembly of large macromolecular complexes. A reaction taking place during or as a consequence of tethering initiates the activation and/or recruitment of PTP1B, which in turns activates NSF. Next, NSF/α-SNAP render SNARE proteins fusion-competent. Both a local increase in calcium coming from the acrosome through IP3-sensitive channels and SNAREs converge to accomplish the final steps of membrane fusion. Recombinant Rab3A (rRab3A-GTP) initiates the AR through an alternative pathway (gray) that presumably begins with the recruitment of RIM to achieve tethering. The large quantities of RIM recruited by recombinant Rab3A-GTP-γ-S bind Epac and the intracellular calcium pathway proceeds as described. OAM, outer acrosomal membrane. Solid arrows mean there is one step between the terms connected, and dashed arrows mean that the number of steps is either unknown or not depicted for simplicity.

Candidate Homo sapiens genes, from OCR of the figure and alias matching: SAMD9L, RAB3A, NSF
